CPD-7188 (cpd24743) in ModelSEED biochemistry

formula C56H95N3O31R, charge -1; SMILES *C(=O)N[C@@H](CO[C@@H]1O[C@H](CO)[C@@H](O[C@@H]2O[C@H](CO)[C@H](O[C@@H]3O[C@H](CO)[C@H](O)[C@H](O[C@@H]4O[C@H](CO)[C@H](O)[C@H](O)[C@H]4O)[C@H]3NC(C)=O)[C@H](O[C@]3(C(=O)[O-])C[C@H](O)[C@@H](NC(C)=O)[C@H]([C@H](O)[C@H](O)CO)O3)[C@H]2O)[C@H](O)[C@H]1O)[C@H](O)/C=C/CCCCCCCCCCCCC

Synonyms: Galbeta(1,3)GalNAcbeta(1,4)[Neu5Acalpha(2,3)]Galbeta(1,4)Glcbeta1Cer; I3Neu5AcGg4Cer; a beta-D-galactosyl-1,3-beta-N-acetyl-D-galactosaminyl-(N-acetylneuraminyl)-D-galactosyl-D-glucosyl-N-acylsphingosine; a ganglioside GM1; a ganglioside GM1a; alpha-N-acetylneuraminosyl-(2->3)-[beta-D-galactosyl-(1->3)-N-acetyl-beta-D-galactosaminyl-(1->4)]-beta-D-galactosyl-(1->4)-beta-D-glucosyl-R; alpha-N-acetylneuraminosyl-(2->3)-[beta-D-galactosyl-(1->3)-N-acetyl-beta-D-galactosaminyl-(1->4)]-beta-D-galactosyl-(1->4)-beta-D-glucosyl-ceramide

MetaCyc CPD-7188

Formed in:
- UDP-galactose + CPD-1100 <=> UDP + H+ + CPD-7188 (rxn19760, EC 2.4.1.62)
- CPD-1100 + UDP-D-galactopyranose <=> UDP + H+ + CPD-7188 (rxn42404)
- CMP-N-acetylneuraminate + CPD-19631 <=> CMP + H+ + CPD-7188 (rxn43446)
Consumed in:
- CMP-N-acetylneuraminate + CPD-7188 <=> CMP + H+ + GD1a (rxn17631, EC 2.4.99.2)